Compound: Astragaloside VII
KEGG compound C17802

Properties:
* Formula: C47H78O19
* Exact mass: 946.5137
* Mol weight: 947.11

Classification:
* Phytochemical compounds > Terpenoids > Triterpenoids (C30) > Protostanes

Cross-references:
* PubChem: 163311825
* KNApSAcK: C00038529
